Prolyltripeptides (cpd27922) in ModelSEED biochemistry

formula C9H13N3O4R2, charge 0; SMILES *[C@H]([NH3+])C(=O)N[C@@H](*)C(=O)N1CCC[C@H]1C(=O)[O-]

Synonyms: Xaa-Xaa-Pro; a tripeptide with C-terminal L-proline; a tripeptide with proline at the third position

MetaCyc Prolyltripeptides

Formed in:
- Peptides-with-pro-in-3rd-position <=> Peptides + Prolyltripeptides (rxn18053, EC 3.4.14.12)
- H2O + Peptides-with-pro-in-3rd-position <=> N-Terminal amino acid + Prolyltripeptides (rxn44323, EC 3.4.14.12)